Organism: Gallus gallus

Receptors in cell-cell communication lists:
1. FZD1 (Frizzled-1): listed by ConnectomeDB2025; inferred from the human pair; PMID 21752258
2. FZD10 (Frizzled-10): listed by ConnectomeDB2025; PMID 24599775
3. FZD2 (Frizzled-2 (Fragment)): listed by ConnectomeDB2025; inferred from the human pair; PMID 28733458
4. FZD3 (Frizzled-3 (Fragment)): listed by ConnectomeDB2025; inferred from the human pair; PMID 16116452
5. FZD4 (Frizzled-4): listed by ConnectomeDB2025; inferred from the human pair; PMID 28733458
6. FZD5: listed by ConnectomeDB2025; inferred from the human pair; PMID 28733458
7. FZD6 (Frizzled-6 (Fragment)): listed by ConnectomeDB2025; inferred from the human pair; PMID 24873871
8. FZD7 (Frizzled-7): listed by ConnectomeDB2025; inferred from the human pair; PMID 28733458
9. FZD8 (Frizzled-8 (Fragment)): listed by ConnectomeDB2025; inferred from the human pair; PMID 28733458
10. LRP5: listed by ConnectomeDB2025; inferred from the human pair; PMID 11336703, 33545636
11. LRP6: listed by ConnectomeDB2025; inferred from the human pair; PMID 11029007, 20713706, 33545636
12. ROR2: listed by ConnectomeDB2025; inferred from the human pair; PMID 15388793
13. RYK: listed by ConnectomeDB2025; inferred from the human pair; PMID 15454084, 16116452

Ligand: WNT1
Protein name: Protein Wnt-1